dachd (ZFIN:ZDB-GENE-070427-2)
Organism: Danio rerio
Type: Gene Ontology causal activity model

Annotated activities:
- dachd acts causally upstream of or within glomerular filtration [mutant phenotype: PMID 29498212]